The SOCS proteins mechanisms of GHR-JAK2-STAT pathway inhibition
Post-Receptor Inhibitors of the GHR-JAK2-STAT Pathway in the Growth Hormone Signal Transduction. Maciej Wójcik, et al. Int J Mol Sci. 2018 Jul;19(7):1843. PMC6073700, F2

The SOCS proteins mechanisms of GHR-JAK2-STAT pathway inhibition. The SOCS1, 2, 3 and CIS have the same mechanism of phosphorylation inhibition of STAT by competitive binding to phosphotyrosines of the GHR. The SOCS1 and SOCS3, because of the KIR domain presence, can act also in a different manner. Both of them can bind to JAK2; however, SOCS1 can bind directly to JAK2 inhibiting its enzymatic activity and SOCS3 before binding to JAK2 requires binding to GHR, which leads to degradation of the GHR-JAK2 complex directly or indirectly by ubiquitination. Another mechanism of SOCS1 and SOCS3 action is dependent on the PIM-1 protein, which probably stabilizes their phosphorylation and prolongs their inhibitory action. CIS, SOCS—suppressors of cytokine signaling; Box 1—proline-rich domain; GHR—growth hormone receptor; JAK2—Janus kinase 2; FERM—N-terminal 4.1, Ezrin, Radixin, Moesin domain; KIR—kinase inhibitory region; P—phosphorylation marker; PIM-1—proto-oncogene serine/threonine-protein kinase; STAT—signal transducer and activator of transcription; Ub—ubiquitination.

Candidate Homo sapiens genes, from OCR of the figure and alias matching: JAK2, SOCS3, SOCS1, STAT3, SOCS2
Candidate Mus musculus genes, from OCR of the figure and alias matching: Jak2, Socs3, Socs1, Stat3, Socs2
